Organism: Coxiella burnetii (strain CbuG_Q212) (Coxiella burnetii (strain Q212))

Member: Bifunctional protein GlmU, gene glmU (CbuG_0058), UniProt B6J2E2, EC 2.7.7.23, 2.3.1.157
  alpha-D-glucosamine 1-phosphate + acetyl-CoA = N-acetyl-alpha-D-glucosamine 1-phosphate + CoA + H(+) [RHEA:13725]
  N-acetyl-alpha-D-glucosamine 1-phosphate + UTP + H(+) = UDP-N-acetyl-alpha-D-glucosamine + diphosphate [RHEA:13509]
  Cofactors: Mg(2+)
  Location: Cytoplasm
  Function: Catalyzes the last two sequential reactions in the de novo biosynthetic pathway for UDP-N-acetylglucosamine (UDP-GlcNAc). The C-terminal domain catalyzes the transfer of acetyl group from acetyl coenzyme A to glucosamine-1-phosphate (GlcN-1-P) to produce N-acetylglucosamine-1-phosphate (GlcNAc-1-P), which is converted into UDP-GlcNAc by the transfer of uridine 5-monophosphate (from uridine 5-triphosphate), a reaction catalyzed by the N-terminal domain.
  Evidence for the pathway: by sequence model
Member: Lipid-A-disaccharide synthase, gene lpxB (CbuG_1383), UniProt B6J161, EC 2.4.1.182
  a lipid X + a UDP-2-N,3-O-bis[(3R)-3-hydroxyacyl]-alpha-D-glucosamine = a lipid A disaccharide + UDP + H(+) [RHEA:67828]
  Function: Condensation of UDP-2,3-diacylglucosamine and 2,3-diacylglucosamine-1-phosphate to form lipid A disaccharide, a precursor of lipid A, a phosphorylated glycolipid that anchors the lipopolysaccharide to the outer membrane of the cell.
  Evidence for the pathway: by sequence model
Member: UDP-3-O-acylglucosamine N-acyltransferase, gene lpxD (CbuG_1390), UniProt B6J168, EC 2.3.1.191
  a UDP-3-O-[(3R)-3-hydroxyacyl]-alpha-D-glucosamine + a (3R)-hydroxyacyl-[ACP] = a UDP-2-N,3-O-bis[(3R)-3-hydroxyacyl]-alpha-D-glucosamine + holo-[ACP] + H(+) [RHEA:53836]
  Function: Catalyzes the N-acylation of UDP-3-O-acylglucosamine using 3-hydroxyacyl-ACP as the acyl donor. Is involved in the biosynthesis of lipid A, a phosphorylated glycolipid that anchors the lipopolysaccharide to the outer membrane of the cell.
  Evidence for the pathway: by sequence model

Pathway: LPS lipid A biosynthesis (bacterial outer membrane biogenesis) in Coxiella burnetii (strain CbuG_Q212) (Coxiella burnetii (strain Q212)).
